OptFlux repository model iYali4: Pentose phosphate pathway
Organism: Yarrowia lipolytica CLIB122
12 reactions and 11 genes.

- ATP_C10H16N5O13P3 + 2-deoxy-D-ribose -> H+_p+1 + ADP_C10H15N5O10P2 + 2-deoxy-D-ribose 5-phosphate_C5H11O7P in the cytoplasm. deoxyribokinase (EC 2.7.1.15), encoded by YALI0B14927g.
- NADP(+)_C21H28N7O17P3 + D-glucose 6-phosphate_C6H13O9P -> H+_p+1 + NADPH_C21H30N7O17P3 + 6-O-phosphono-D-glucono-1,5-lactone_C6H11O9P in the cytoplasm. glucose 6-phosphate dehydrogenase (EC 1.1.1.49), encoded by YALI0E22649g.
- H2O_H2O + 6-O-phosphono-D-glucono-1,5-lactone_C6H11O9P -> H+_p+1 + 6-phospho-D-gluconate_C6H13O10P in the cytoplasm. 6-phosphogluconolactonase (EC 3.1.1.31), encoded by YALI0C19085g or YALI0E11671g.
- NADP(+)_C21H28N7O17P3 + 6-phospho-D-gluconate_C6H13O10P -> NADPH_C21H30N7O17P3 + carbon dioxide_CO2 + D-ribulose 5-phosphate_C5H11O8P in the cytoplasm. phosphogluconate dehydrogenase (EC 1.1.1.44), encoded by YALI0B15598g.
- D-ribulose 5-phosphate_C5H11O8P <-> ribose-5-phosphate_C5H11O8P in the cytoplasm. ribose-5-phosphate isomerase (EC 5.3.1.6), encoded by YALI0B06941g.
- ribose-5-phosphate_C5H11O8P + D-xylulose 5-phosphate_C5H11O8P <-> glyceraldehyde 3-phosphate_C3H5O6P + sedoheptulose 7-phosphate_C7H15O10P in the cytoplasm. transketolase 1 (EC 2.2.1.1), encoded by YALI0E06479g.
- glyceraldehyde 3-phosphate_C3H5O6P + sedoheptulose 7-phosphate_C7H15O10P <-> D-erythrose 4-phosphate_C4H9O7P + D-fructose 6-phosphate_C6H11O9P in the cytoplasm. transaldolase (EC 2.2.1.2), encoded by YALI0F15587g.
- D-erythrose 4-phosphate_C4H9O7P + D-xylulose 5-phosphate_C5H11O8P <-> D-fructose 6-phosphate_C6H11O9P + glyceraldehyde 3-phosphate_C3H5O6P in the cytoplasm. transketolase 2 (EC 2.2.1.1), encoded by YALI0E06479g.
- ATP_C10H16N5O13P3 + sedoheptulose 7-phosphate_C7H15O10P -> H+_p+1 + ADP_C10H15N5O10P2 + sedoheptulose 1,7-bisphosphate_C7H16O13P2 in the cytoplasm. phosphofructokinase (s7p) (EC 2.7.1.11), encoded by YALI0D16357g.
- D-ribulose 5-phosphate_C5H11O8P <-> D-xylulose 5-phosphate_C5H11O8P in the cytoplasm. ribulose 5-phosphate 3-epimerase (EC 5.1.3.1), encoded by YALI0C11880g.
- ATP_C10H16N5O13P3 + D-ribose_C5H10O5 -> H+_p+1 + ADP_C10H15N5O10P2 + ribose-5-phosphate_C5H11O8P in the cytoplasm. ribokinase (EC 2.7.1.15), encoded by YALI0B14927g.
- ATP_C10H16N5O13P3 + D-gluconate -> H+_p+1 + ADP_C10H15N5O10P2 + 6-phospho-D-gluconate_C6H13O10P in the cytoplasm. ATP:D-Gluconate 6-phosphotransferase (EC 2.7.1.12), encoded by YALI0F07821g.

Genes: YALI0C19085g, YALI0E11671g, YALI0B14927g, YALI0E22649g, YALI0D16357g, YALI0B15598g, YALI0B06941g, YALI0C11880g, YALI0F15587g, YALI0E06479g, YALI0F07821g